microRNA: mmu-miR-6383
Species: Mus musculus
Database: DIANA-TarBase

Targets supported by HITS-CLIP (1):
G3bp2
